Pathway: D-ribose degradation
Organism: Salmonella newport (strain SL254)

Class: Carbohydrate metabolism

Sub-pathway: D-ribose 5-phosphate from beta-D-ribopyranose
Step 1 of 2: D-ribose pyranase, gene rbsD (SNSL254_A4164), UniProt B4SYE9, EC 5.4.99.62
  beta-D-ribopyranose = beta-D-ribofuranose [RHEA:25432]
  Location: Cytoplasm
  Evidence for the pathway: by sequence model
